Regulon: Lmo0031 regulon
Species: Listeria monocytogenes EGD-e
Database: RegPrecise 3
Biological process: Sugar utilization
Regulator family: LacI
Regulator locus tag: lmo0031
Regulog: Lmo0031 - Listeriaceae
Regulator type: Transcription factor
Regulation mode: repressor
Size: 6 genes in 2 operons
Method: comparative genomics reconstruction; positions are relative to the first gene's start codon

Regulated operons:
- lmo0032-lmo0033-lmo0034-lmo0035. Sites: TTTTGGTAACGTTATCAAAA at -129 (score 7.2); ATTTGGTAACGTTACCAAAA at -34 (score 7.3). Genes: lmo0032: Putative sugar kinase, ROK family; lmo0033: glycosyl hydrolase, family 9; lmo0034: Putative sugar PTS system, IIC component; lmo0035: putative sugar-6-phosphate aminotransferase.
- lmo0031-lmo0030. Sites: TTTTGGTAACGTTACCAAAT at -187 (score 7.3); TTTTGATAACGTTACCAAAA at -92 (score 7.2). Genes: lmo0031: Putative sugar utilization transcriptional regulator LacI family; lmo0030: hydrolase, haloacid dehalogenase-like family.
